Tryptophan-dependent IAA Biosynthetic pathways in land plants and bacteria
Old Town Roads: Routes of Auxin Biosynthesis Across Kingdoms. Nicholas Morffy, et al. Curr Opin Plant Biol. ;55:21-27. PMC7540728, F1

Lines represent steps in the biosynthesis of IAA and its precursors in land plants (blue) and bacteria (pink). Enzymatic reactions that have been confirmed by genetic and biochemical analysis are provided in the appropriate steps. Unlabeled lines represent hypothesized steps in the pathway or steps for which genetic evidence is lacking. Many steps in the proposed pathways are currently unknown in both land plants and bacteria (Reviewed in [,,]).

Possible Homo sapiens genes, matched automatically to the figure's text: TAM
